N-acetylmuramate degradation in Bacillus cereus (strain AH187)

Class: Amino-sugar metabolism

Member: N-acetylmuramic acid 6-phosphate etherase, gene murQ (BCAH187_A0987), UniProt B7HXH0, EC 4.2.1.126
  N-acetyl-D-muramate 6-phosphate + H2O = N-acetyl-D-glucosamine 6-phosphate + (R)-lactate [RHEA:26410]
  Evidence for the pathway: by sequence model
